A biosynthetic gene cluster
Organism: Lactobacillus acidophilus (NCBI taxon 1579)
Biosynthetic class: ribosomal, RiPP
Locus: KP728900.1
Annotation: completeness unknown, quality questionable.

Genes, in cluster order
- aciB (AJP07148.1): AciB
- aciC (AJP07149.1): AciC
- aciA (AJP07153.1): AciA. predicted role: biosynthetic; domains BacteriocIIc_cy
- aciD (AJP07154.1): AciD
- aciI (AJP07150.1): AciI
- aciT (AJP07151.1): AciT. predicted role: transport
- aciE (AJP07152.1): AciE

References: PMID 25681186

This cluster makes acidocin B (MIBiG BGC0001222).

Compounds
- acidocin B